Caption: Figure 7. Application of a translational regulator to construct complex genetic circuits. The following three examples use the crRNA-taRNA, a riboregulator that controls translation initiation (, Isaacs et al., 2004), to engineer different synthetic systems. (A) An adaptor that converts regulators from translational to transcriptional. By fusing an adaptor to a translational regulator, the translational regulator becomes transcriptional regulator. The adaptor consists of a Ribosomal Binding Site (RBS), an Open Reading Frame (ORF) of a short leader peptide (tnaC), and a transcription termination region. By fusing this element to the translational regulator (e.g., crRNA-taRNA), translation of the adaptor is controllable (not shown). In the absence of the adaptor, regulation of GFP is at the translation initiation level by RBS sequestration. In contrast, by merging the adaptor, regulation of GFP is at the transcriptional elongation level; in this case, when the upstream translational regulator turns off synthesis of the adaptor, the transcription terminator in this element is exposed and arrests transcription of GFP (at the mRNA level). Likewise, when the translational regulator turns on synthesis of the adaptor, translation of GFP is activated at the protein level. (B) Riboregulated Transcription Cascade (RTC) with the ability to count. By arranging 3 genes controlled by the translational regulator (crRNA-taRNA) into a transcriptional cascade a genetic circuit is built with the ability to count. When PBAD promoter is not induced, the crRNA element present in each gene blocks translation of the T7 and T3 RNA Polymerase (RNAP), and GFP. In contrast, when PBAD is induced with arabinose, the level of fluorescence generated correlates with the number of pulses of arabinose fed into the system. (C) Switchboard for multi-sensing and metabolic pathway control. A series of rationally designed orthogonal variants of the crRNA-taRNA system (cr1, cr2…crn; taRNA1, taRNA2…taRNAn) are fused to multiple gene reporters (Reporter 1, Reporter 2…Reporter n) for simultaneous and independent regulation. The complex genetic circuit is arranged in parallel (each pair of crRNA-taRNA variants is under the control of a different promoter) to be able to sense multiple inputs and convert them into a measurable output (e.g., enzymatic and/or fluorescence reads).
Paper: Regulatory RNAs. Jorge Vazquez-Anderson, et al. RNA Biol. 2013 Dec 1;10(12):1778-1797. PMC3917981, F7
Pathway figure: Regulatory RNAs
